SST-induced hyperpolarization of subicular BCs
Somatostatin Depresses the Excitability of Subicular Bursting Cells: Roles of Inward Rectifier K+ Channels, KCNQ channels and Epac. Binqi Hu, et al. Hippocampus. ;27(9):971-984. PMC5793910, F9

Schematic diagram of proposed sst2signaling pathway involved in SST-induced hyperpolarization of subicular BCs. SST activates sst2 receptors resulting in activation of the inhibitory G-proteins (Gαi). Activation of Gαi inhibits the activity of adenylyl cyclase (AC) leading to a reduction of intracellular cAMP level from ATP and a decrease of the function of Epac2. The downregulation of cAMP/Epac2 activity results in activation of K+ channels including GIRK and KCNQ channels and/or tonic inhibition of a Na+-permeable cation channel to hyperpolarize subicular neurons.
